Organism: Treponema denticola (strain ATCC 35405 / DSM 14222 / CIP 103919 / JCM 8153 / KCTC 15104)

Sub-pathway: L-seryl-tRNA(Sec) from L-serine and tRNA(Sec)
Step 1 of 1: Serine--tRNA ligase, gene serS (TDE_2307), UniProt Q73KB2, EC 6.1.1.11
  tRNA(Ser) + L-serine + ATP = L-seryl-tRNA(Ser) + AMP + diphosphate + H(+) [RHEA:12292]
  tRNA(Sec) + L-serine + ATP = L-seryl-tRNA(Sec) + AMP + diphosphate + H(+) [RHEA:42580]
  Location: Cytoplasm
  Evidence for the pathway: by sequence model

Pathway: selenocysteinyl-tRNA(Sec) biosynthesis (aminoacyl-trna biosynthesis) in Treponema denticola (strain ATCC 35405 / DSM 14222 / CIP 103919 / JCM 8153 / KCTC 15104).
